Organism: Homo sapiens
Assembly: Heterotetramer

Components:
1. RBX1 (E3 ubiquitin-protein ligase RBX1, UniProt P62877), 1 copy
2. SKP1 (S-phase kinase-associated protein 1, UniProt P63208), 1 copy
3. CUL1 (Cullin-1, UniProt Q13616), 1 copy
4. FBXO5 (F-box only protein 5, UniProt Q9UKT4), 1 copy

EC: 2.3.2.27
PDB structures: 1LDJ
Evidence: biological system reconstruction evidence based on inference from background scientific knowledge used in manual assertion (ECO:0005547)
References: PMID 15520277, PMID 35634770, PMID 34445249

Complex: SCF E3 ubiquitin ligase complex, FBXO5 variant
Complex Portal accession: CPX-7904
Also called: SCF-FBXO5 complex; CRL1-FBXO5 complex; SCF-FBX5 complex; SCF-EMI1 complex; CRL1-EMI1 complex

E3 ubiquitin ligase which catalyzes the transfer of ubiquitin from an E2 enzyme to a substrate bound to a substrate receptor by promoting the formation of an isopeptide bond between the Ub carboxy-terminus and specific lysine side chains on the substrate. FBXO5 interacts with the anaphase-promoting complex, FRZ1 variant (CPX-6088), which acts as a substrate of this E3 ligase during G1 phase and as an inhibitor of the complex during S and G2 phase, regulating cell-cycle commitment.

Properties: The cullin protein (CUL1) acts as an assembly factor that provides a scaffold for assembly of a RING box-domain protein (RBX1), the adaptor protein (SKP1) and a substrate receptor. CUL1 consists of an N-terminal helical region that adopts a long stalk-like structure and binds the SKP1-F box protein, and a C-terminal globular domain that binds RBX1. CUL1 binds the SKP1-F box protein complex through the N-terminal portion of its first cullin repeat interacting with both SKP1 and the F-box motif

Gene Ontology: SCF ubiquitin ligase complex (GO:0019005); SCF-dependent proteasomal ubiquitin-dependent protein catabolic process (GO:0031146); ubiquitin binding (GO:0043130); ubiquitin protein ligase activity (GO:0061630)